Regulon: melR regulon
Species: Escherichia coli K-12 MG1655
Database: CoryneRegNet 7
Regulator gene: b4118, DNA-binding transcriptional dual regulator MelR

Targets with both effects (3):
Operon starting at b4119
  - melA (b4119), alpha-galactosidase: site ATCTGAGTTTATGGGAAT, experimental (RegulonDB); site CTCTGCTTTTCAGGTAAT and ATTCCCATAAACTCAGAT and TCAACCTGGAAGCCGGAG, experimental (RegulonDB); site TTTCCTGGAATATCAGAA, experimental (RegulonDB)
  - melB (b4120), melibiose:H(+)/Na(+)/Li(+) symporter: experimental (RegulonDB)
- melR (b4118), DNA-binding transcriptional dual regulator MelR: site CTCCGGCTTCCAGGTTGA, experimental (RegulonDB); site TTCTGATATTCCAGGAAA and ATTACCTGAAAAGCAGAG and ATCTGAGTTTATGGGAAT and ATTCCCATAAACTCAGAT, experimental (RegulonDB)
